Reactions with no subsystem in Escherichia coli O157:H7 str. EDL933
Subsystem of iZ_1308, a genome-scale metabolic model of Escherichia coli O157:H7 str. EDL933. It holds 10 reactions and 9 genes.

reaction | equation | compartment | EC | gene rule | PMID
UDP-N-acetylglucosamine 4-epimerase | UDP-N-acetyl-D-glucosamine => UDP-N-acetyl-D-galactosamine | cytosol | 5.1.3.7, 5.1.3.2 | Z3206 | -
6 deoxy 5 ketofructose 1 phosphate synthase 2 (from fdp) | D-Fructose 1,6-bisphosphate + Methylglyoxal => 6-deoxy-5-ketofructose 1-phosphate + Glyceraldehyde 3-phosphate | cytosol | 2.2.1.11 | Z4881 | -
2,3-dehydroadipyl-CoA hydratase | 2,3-dehydroadipyl-CoA + H2O => (3S)-3-Hydroxyadipyl-CoA | cytosol | 4.2.1.17 | fadB [Z5367] or Z3604 | -
Beta-fructofuranosidase | H2O + Sucrose 6-phosphate => D-Fructose + D-Glucose 6-phosphate | cytosol | 3.2.1.26 | Z3625 | -
Glucosyltransferase III (LPS core synthesis) | Glucosyl-galactosyl-glucosyl-inner core oligosaccharide lipid A + UDPglucose => Glucosyl-glucosyl-galactosyl-glucosyl-inner core oligosaccharide lipid A + H+ + UDP | cytosol | - | waaJ [Z5051] | -
URFGTT | 2-Octaprenyl-6-methoxy-1,4-benzoquinone + S-Adenosyl-L-methionine => 2-Octaprenyl-3-methyl-6-methoxy-1,4-benzoquinone + S-Adenosyl-L-homocysteine + H+ | cytosol | 2.1.1.163, 2.1.1.201 | ubiE [Z5355] | -
L-sorbosone dehydrogenase | Nicotinamide adenine dinucleotide phosphate + D-Sorbitol 6-phosphate => H+ + Nicotinamide adenine dinucleotide phosphate - reduced + Sorbose 1-phosphate | cytosol | - | Z5613 | -
Raffinose hydrolyzing enzyme | H2O + Raffinose C18H32O16 => D-Fructose + Melibiose | cytosol | 3.2.1.26 | Z3625 | -
(S)-Malate:(acceptor) oxidoreductase | Flavin adenine dinucleotide oxidized + L-Malate => Flavin adenine dinucleotide reduced + Oxaloacetate | cytosol | 1.1.5.4 | yojH [Z3468] | -
S-adenosylmethione:2-demethylmenaquinone methyltransferase | 2-Demethylmenaquinone 8 + S-Adenosyl-L-methionine => S-Adenosyl-L-homocysteine + H+ + Menaquinone 8 | cytosol | - | ubiE [Z5355] | -